oleate β-oxidation (thioesterase-dependent)

Organism: Saccharomyces cerevisiae S288C
Source: YeastCyc 27.5

Reaction steps:
1. (2E,5Z)-tetradecenoyl-CoA <=> (3E,5Z)-tetradeca-3,5-dienoyl-CoA (EC 5.3.3.8; RXN0-5391)
   enzyme: putative dodecenoyl-CoA isomerase, encoded by DCI1 (YOR180C)
   enzyme: Δ3,Δ2-enoyl-CoA isomerase, encoded by ECI1 (YLR284C); evidence: experimental, PMID 9837886, 9813046, 11302517, 11399063, 14741345
2. (3E,5Z)-tetradeca-3,5-dienoyl-CoA + H2O => H+ + (3E,5Z)-tetradecadienoate + coenzyme A (EC 3.1.2; RXN0-5390)
   enzyme: acyl-CoA thioesterase, encoded by TES1 (YJR019C); inhibited by coenzyme A; evidence: experimental, PMID 10092594, 11330035, 16490786, 19830908

Genes (3): DCI1, ECI1, TES1

Identifier: PWY-7292
Pathway class: Fatty Acid Degradation
Linked pathways: (3E,5Z)-tetradeca-3,5-dienoyl-CoA -> oleate β-oxidation (reductase-dependent); (2E,5Z)-tetradecenoyl-CoA -> oleate β-oxidation (isomerase-dependent)
Evidence: experimental
References: PMID 12697341, 8300563, 9417087, 14707139, 10709656, 9837886, 9813046, 10092594, 19830908

Summary:
Saccharomyces cerevisiae is able to grow on various carbon sources including fatty acids. Saturated fatty acids or fatty acids with trans-double bonds at even-numbered positions can be completely degraded in the β-oxidation cycle (fatty acid β-oxidation (peroxisome)). The β-oxidation of saturated fatty acids is a straightforward process which requires the participation of three enzymes, i.e. acyl-CoA oxidase (POX1), the multifunctional hydratase/dehydrogenase (FOX2) and the thiolase (POT1). At the end of the process stands a saturated fatty acid shortened by 2 carbon units (acetyl-CoA) which is further metabolized in the tricarboxylic acid cycle (see TCA cycle II (plants and fungi)) [PMID 12697341]. However, unsaturated fatty acids with cis- or trans-double bonds at odd-numbered positions or cis-double bonds at even-numbered positions entails the involvement of so-called auxiliary enzymes (see oleate β-oxidation (isomerase-dependent) and oleate β-oxidation (reductase-dependent)). 

By employing auxiliary enzymes in addition to the classic enzymes of fatty acid β-oxidation in peroxisomes of Saccharomyces cerevisiae alternative processing routes are provided for unsaturated fatty acids which would otherwise form an metabolic block in the β-oxidative break-down [PMID 10709656]. The intermediate (2E,5Z)-tetradecenoyl-CoA can take different metabolic directions (compare oleate β-oxidation (isomerase-dependent)), one of which is forming (3E,5Z)-tetradeca-3,5-dienoyl-CoA (this pathway) which is catalyzed by Δ3,Δ2-enoyl-CoA isomerase (ECI1) [PMID 9837886, 9813046]. (3E,5Z)-tetradeca-3,5-dienoyl-CoA represents a compound which cannot be metabolized via β-oxidation and must be chemically modified for further degradation [PMID 19830908]. Two possible metabolic directions have been described in the literature for mammalians (reductase-dependent) [PMID 8300563, 9417087] (see also oleate β-oxidation (reductase-dependent)) and E. coli (thioesterase-dependent) [PMID 14707139] as minor pathways. However, analogous enzymes have also been detected in yeast which indicates the probable existence of those pathways which may contribute to the degradation of oleate in addition to the main isomerase-dependent pathway (fatty acid β-oxidation (peroxisome)). 

The thioesterase-dependent pathway (this pathway) requires the catalytic activity of additionally auxiliary enzymes, i.e. Δ3,Δ2-enoyl-CoA isomerase (ECI1) and acyl-CoA thioesterase (TES1). The yeast enzyme encoded by TES1 has been shown to catalyze the cleavage of coenzyme A from (3E,5Z)-tetradeca-3,5-dienoyl-CoA to yield (3E,5Z)-tetradecadienoate which overcomes the metabolic blockage of the β-oxidation recalcitrant and inhibiting (3E,5Z)-tetradeca-3,5-dienoyl-CoA [PMID 10092594, 19830908].
